Simplified mechanistic schematics of signaling pathways affected by various agents in TAMH: (a) glutathione, (b) Bcl-2 protein family, (c) Nrf2 pathway, and (d) MAPK signaling
TAMH: A Useful In Vitro Model for Assessing Hepatotoxic Mechanisms. Madison Davis, et al. Biomed Res Int. 2016;2016:4780872. PMC5198153, F1

Simplified mechanistic schematics of signaling pathways affected by various agents in TAMH: (a) glutathione, (b) Bcl-2 protein family, (c) Nrf2 pathway, and (d) MAPK signaling. Please refer to the text for definitions for the included abbreviations.

Candidate Mus musculus genes, from OCR of the figure and alias matching: Tfec, 106821731, Jun
